Organism: Homo sapiens

Regulation collected from pathway and interaction resources:
- AR (Androgen receptor) regulates transcription of [this gene product] [HTRIdb; PMID 20610535]
- Binding partners, no direction known: [this gene product] [HuRI, IntAct; PMID 31515488, 32296183]

Intercellular roles and location: intracellular

Target: RBKS
Identifier: Q9H477
Protein name: Ribokinase